AGT (Homo sapiens): relations recorded in NCI Pathway Interaction Database
The pairs below are inferred automatically from reactions and complexes. Any citations are for those, not for the pair itself.

AGT catalyses a step that precedes the step catalysed by CD247 [PMID 1883394, 8125934, 9846481, 10677043, 11287959, 11355880 and 11 more]; CD3D [PMID 1883394, 8125934, 9846481, 10677043, 11287959, 11355880 and 11 more]; CD3E [PMID 1883394, 8125934, 9846481, 10677043, 11287959, 11355880 and 11 more]; CD3G [PMID 1883394, 8125934, 9846481, 10677043, 11287959, 11355880 and 11 more]; CD4 [PMID 1883394, 8125934, 9846481, 10677043, 11287959, 11355880 and 11 more]; CNGA1 [PMID 1883394, 8125934, 9846481, 10677043, 11287959, 11355880 and 11 more]; CNGA3 [PMID 1883394, 8125934, 9846481, 10677043, 11287959, 11355880 and 11 more]; CNGB1 [PMID 1883394, 8125934, 9846481, 10677043, 11287959, 11355880 and 11 more]; CNGB3 [PMID 1883394, 8125934, 9846481, 10677043, 11287959, 11355880 and 11 more]; FLNA [PMID 1883394, 8125934, 9846481, 10677043, 11287959, 11355880 and 11 more]; GNAI1 [PMID 1883394, 8125934, 9846481, 10677043, 11287959, 11355880 and 11 more]; GNAI2 [PMID 1883394, 8125934, 9846481, 10677043, 11287959, 11355880 and 11 more]; GNAI3 [PMID 1883394, 8125934, 9846481, 10677043, 11287959, 11355880 and 11 more]; GNAO1 [PMID 1883394, 8125934, 9846481, 10677043, 11287959, 11355880 and 11 more]; GNAZ [PMID 1883394, 8125934, 9846481, 10677043, 11287959, 11355880 and 11 more]; HLA-DRA [PMID 1883394, 8125934, 9846481, 10677043, 11287959, 11355880 and 11 more]; HLA-DRB1 [PMID 1883394, 8125934, 9846481, 10677043, 11287959, 11355880 and 11 more]; IFNG [PMID 1883394, 8125934, 9846481, 10677043, 11287959, 11355880 and 14 more]; IFNGR1 [PMID 1883394, 8125934, 9846481, 10677043, 11287959, 11355880 and 11 more]; JAK1 [PMID 1883394, 8125934, 9846481, 10677043, 11287959, 11355880 and 11 more]; JAK2 [PMID 1883394, 8125934, 9846481, 10677043, 11287959, 11355880 and 11 more]; LCK [PMID 1883394, 8125934, 9846481, 10677043, 11287959, 11355880 and 11 more]; ORAI1 [PMID 1883394, 8125934, 9846481, 10677043, 11287959, 11355880 and 11 more]; PRKCQ [PMID 1883394, 8125934, 9846481, 10677043, 11287959, 11355880 and 11 more]; SH3BP2 [PMID 1883394, 8125934, 9846481, 10677043, 11287959, 11355880 and 11 more].
AGT catalyses a step that precedes the step catalysed by TRAC [PMID 1883394, 8125934, 9846481, 10677043, 11287959, 11355880 and 11 more]; TRBC1 [PMID 1883394, 8125934, 9846481, 10677043, 11287959, 11355880 and 11 more]; TRPC3 [PMID 1883394, 8125934, 9846481, 10677043, 11287959, 11355880 and 11 more]; TRPC6 [PMID 1883394, 8125934, 9846481, 10677043, 11287959, 11355880 and 11 more]; TRPV6 [PMID 1883394, 8125934, 9846481, 10677043, 11287959, 11355880 and 11 more]; ZAP70 [PMID 1883394, 8125934, 9846481, 10677043, 11287959, 11355880 and 11 more].